Sarma2012 - Interaction topologies of MAPK cascade (M4_K1_PSEQ) (BioModels MODEL1204280008)

Publication: PMID 22748295

Sarma2012 - Interaction topologies of MAPK cascade (M4_K1_PSEQ)
The paper presents the various interaction topologies between the kinases and phosphatases of MAPK cascade. They are represented as M1, M2, M3 and M4. The kinases of the cascades are MKKK, MKK and MK, and Phos1, Phos2 and Phos3 are phosphatases of the system. All three kinases in a M1 type network have specific phosphatases Phos1, Phos2 and Phos3 for the dephosphorylation process. In a M2 type system, kinases MKKK and MKK are dephosphorylated by Phos1 and MK is dephosphorylated by Phos2. The architecture of system like M3 is such that MKKK gets dephosphorylated by Phos1, whereas Phos2 dephosphorylates both MKK and MK. Finally, the MAPK cascade exhibiting more complex design of interaction such as M4 is such that MKKK and MKK are dephosphorylated by Phos1 whereas MKK and MK are dephosphorylated by Phos2. In addition, as it is plausible that the kinases can sequester their respective phosphatases by binding to them, this is considered in the design of the systems (PSEQ-sequestrated system; USEQ-Unsequestrated system). The robustness of different interaction designs of the systems is checked, considering both MichaelisMenten type kinetics (K1) and elementary mass action kinetics (K2). In the living systems, the MAPK cascade transmit both short and long duration signals where short duration signals trigger proliferation and long duration signals trigger cell differentiation. These signal variants are considered to interpret the systems behaviour. It is also tested how the robustness and signal response behaviour of K2 models are affected when K2 assumes quasi steady state (QSS). The combinations of the above variants resulted in 40 models (MODEL1204280001-40). All these 40 models are available from BioModels Database .
Models that correspond to type M4 with mass-action kinetics K2, in four condition 1) USEQ [ MODEL1204280020 - M4_K2_USEQ], 2) PSEQ [ MODEL1204280024 - M4_K2_PSEQ], 3) QSS_USEQ [ MODEL1204280036 - M4_K2_QSS_USEQ] and 4) QSS_PSEQ [ MODEL1204280040 - M4_K2_QSS_PSEQ] are available from the curated branch. The remaining 36 models can be accessed from the non-curated branch.
This model [ MODEL1204280008 - M4_K1_PSEQ] correspond to type M4 with MichaelisMenton type kinetics K1, in PSEQ (Unsequestrated ) condition. This model can accessed from the non-curated branch of BioModels Database .
This model is described in the article:
Different designs of kinase-phosphatase interactions and phosphatase sequestration shapes the robustness and signal flow in the MAPK cascade.
Sarma U, Ghosh I.
BMC Syst Biol. 2012 Jul 2;6(1):82.
Abstract:
ABSTRACT:
BACKGROUND: The three layer mitogen activated protein kinase (MAPK) signaling cascade exhibits different designs of interactions between its kinases and phosphatases. While the sequential interactions between the three kinases of the cascade are tightly preserved, the phosphatases of the cascade, such as MKP3 and PP2A, exhibit relatively diverse interactions with their substrate kinases. Additionally, the kinases of the MAPK cascade can also sequester their phosphatases. Thus, each topologically distinct interaction design of kinases and phosphatases could exhibit unique signal processing characteristics, and the presence of phosphatase sequestration may lead to further fine tuning of the propagated signal. RESULTS:
We have built four models of the MAPK cascade, each model with identical kinase-kinase interactions but unique kinases-phosphatases interactions. Our simulations unravelled that MAPK cascade's robustness to external perturbations is a function of nature of interaction between its kinases and phosphatases. The cascade's output robustness was enhanced when phosphatases were sequestrated by their target kinases. We uncovered a novel implicit/hidden negative feedback loop from the phosphatase MKP3 to its upstream kinase Raf-1, in a cascade resembling the B cell MAPK cascade. Notably, strength of the feedback loop was reciprocal to the strength of phosphatases' sequestration and stronger sequestration abolished the feedback loop completely. An experimental method to verify the presence of the feedback loop is also proposed. We further showed, when the models were activated by transient signal, memory (total time taken by the cascade output to reach its unstimulated level after removal of signal) of a cascade was determined by the specific designs of interaction among its kinases and phosphatases. CONCLUSIONS:
Differences in interaction designs among the kinases and phosphatases can differentially shape the robustness and signal response behaviour of the MAPK cascade and phosphatase sequestration dramatically enhances the robustness to perturbations in each of the cascade. An implicit negative feedback loop was uncovered from our analysis and we found that strength of the negative feedback loop is reciprocally related to the strength of phosphatase sequestration. Duration of output phosphorylation in response to a transient signal was also found to be determined by the individual cascade's kinase-phosphatase interaction design.

Compartments: compartment (size 1); No Name (size 1)

Species
- MKKK: symbol species_1; in compartment; initial 300
- MKKK_P: symbol species_2; in compartment; initial 0
- MKK: symbol species_3; in compartment; initial 1200
- MKK_P: symbol species_4; in compartment; initial 0
- MKK_PP: symbol species_5; in compartment; initial 0
- MK: symbol species_6; in compartment; initial 1200
- MK_P: symbol species_7; in compartment; initial 0
- MK_PP: symbol species_8; in compartment; initial 0
- P1: symbol species_9; in compartment; initial 100
- P2: symbol species_10; in compartment; initial 200
- Sig: symbol species_11; in compartment; initial 10

Reactions
1. 1: MKKK => MKKK_P
   modifiers: Sig (raises the rate), MKKK
   rate = compartment_1 * function_1(species_1, parameter_1, k1, species_11)
   with k1 = 0.2
2. 2: MKKK_P => MKKK
   modifiers: MKKK, P1 (raises the rate), MKK_PP (lowers the rate), MKK_P (lowers the rate), MKK (lowers the rate), MKKK_P
   rate = compartment_1 * function_2(species_2, species_1, species_9, species_5, species_4, species_3, parameter_11, parameter_2, parameter_5, parameter_6, k2a)
   with k2a = 0.01
3. 3: MKK => MKK_P
   modifiers: MKKK_P (raises the rate), MKK_P, MKK
   rate = compartment_1 * function_3(k3, species_2, species_3, parameter_3, species_4, parameter_4)
   with k3 = 0.1
4. 4: MKK_P => MKK_PP
   modifiers: MKKK_P (raises the rate), MKK (lowers the rate), MKK_P
   rate = compartment_1 * function_4(k4, species_2, species_4, parameter_4, species_3, parameter_3)
   with k4 = 0.1
5. 5: MKK_PP => MKK_P
   modifiers: MKK_P, MK_P (lowers the rate), MK_PP (lowers the rate), P1 (raises the rate), MKK (lowers the rate), MK (lowers the rate), MKKK (lowers the rate), MKKK_P (lowers the rate), P2 (raises the rate), MKK_PP
   rate = compartment_1 * function_5(species_5, species_4, species_7, species_8, species_9, species_3, species_6, k5a, parameter_5, species_1, species_2, k5b, species_10, parameter_13, parameter_6, parameter_11, parameter_2, parameter_14, parameter_12, parameter_10, parameter_9)
   with k5a = 0.1, k5b = 0.1
6. 6: MKK_P => MKK
   modifiers: P1 (raises the rate), MKK_PP (lowers the rate), MK_P (lowers the rate), MK_PP (lowers the rate), MKK, MK (lowers the rate), MKKK (lowers the rate), MKKK_P (lowers the rate), P2 (raises the rate), MKK_P
   rate = compartment_1 * function_6(species_9, species_4, species_5, species_7, species_8, species_3, species_6, k6a, parameter_6, species_1, species_2, species_10, parameter_14, parameter_2, parameter_11, parameter_5, k6b, parameter_13, parameter_12, parameter_10, parameter_9)
   with k6a = 0.1, k6b = 0.1
7. 7: MK => MK_P
   modifiers: MKK_PP (raises the rate), MK_P, MK
   rate = compartment_1 * function_7(k7, species_5, species_6, parameter_7, species_7, parameter_8)
   with k7 = 0.1
8. 8: MK_P => MK_PP
   modifiers: MKK_PP (raises the rate), MK (lowers the rate), MK_P
   rate = compartment_1 * function_8(k7, species_5, species_7, parameter_8, species_6, parameter_7)
   with k7 = 0.1
9. 9: MK_PP => MK_P
   modifiers: MKK_PP (lowers the rate), MKK_P (lowers the rate), MK_P, MKK (lowers the rate), MK (lowers the rate), P2 (raises the rate), MK_PP
   rate = compartment_1 * function_9(species_8, species_5, species_4, species_7, species_3, species_6, species_10, parameter_9, parameter_13, parameter_14, parameter_12, parameter_10, k9b)
   with k9b = 0.1
10. 10: MK_P => MK
   modifiers: MKK_PP (lowers the rate), MKK_P (lowers the rate), MK_PP (lowers the rate), MKK (lowers the rate), MK, P2 (raises the rate), MK_P
   rate = compartment_1 * function_10(species_7, species_5, species_4, species_8, species_3, species_6, species_10, parameter_10, parameter_13, parameter_14, parameter_12, parameter_9, k10b)
   with k10b = 0.1

Functions
- function_10(MK_P, MKK_PP, MKK_P, MK_PP, MKK, MK, P2, K10b, K5b, K6b, Kse2, K9b, k10b) = k10b * P2 * MK_P / K10b / (1 + MKK_PP / K5b + MKK_P / K6b + MKK / Kse2 + MK / Kse2 + MK_P / K10b + MK_PP / K9b)
- function_3(k3, MKKK_P, MKK, K3, MKK_P, K4) = k3 * MKKK_P * MKK / K3 / (1 + MKK / K3 + MKK_P / K4)
- function_4(k4, MKKK_P, MKK_P, K4, MKK, K3) = k4 * MKKK_P * MKK_P / K4 / (1 + MKK / K3 + MKK_P / K4)
- function_1(MKKK, K1, k1, Sig) = k1 * Sig * MKKK / (K1 + MKKK)
- function_5(MKK_PP, MKK_P, MK_P, MK_PP, P1, MKK, MK, k5a, K5a, MKKK, MKKK_P, k5b, P2, K5b, K6a, Kse1, K2a, K6b, Kse2, K10b, K9b) = k5a * P1 * MKK_PP / K5a / (1 + MKKK_P / K2a + MKKK / Kse1 + MKK_PP / K5a + MKK_P / K6a + MKK / Kse1) + k5b * P2 * MKK_PP / K5b / (1 + MKK_PP / K5b + MKK_P / K6b + MKK / Kse2 + MK / Kse2 + MK_P / K10b + MK_PP / K9b)
- function_2(MKKK_P, MKKK, P1, MKK_PP, MKK_P, MKK, Kse1, K2a, K5a, K6a, k2a) = k2a * MKKK_P * P1 / K2a / (1 + MKKK_P / K2a + MKKK / Kse1 + MKK_PP / K5a + MKK_P / K6a + MKK / Kse1)
- function_6(P1, MKK_P, MKK_PP, MK_P, MK_PP, MKK, MK, k6a, K6a, MKKK, MKKK_P, P2, K6b, K2a, Kse1, K5a, k6b, K5b, Kse2, K10b, K9b) = k6a * P1 * MKK_P / K6a / (1 + MKKK_P / K2a + MKKK / Kse1 + MKK_PP / K5a + MKK_P / K6a + MKK / Kse1) + k6b * P2 * MKK_P / K6b / (1 + MKK_PP / K5b + MKK_P / K6b + MKK / Kse2 + MK / Kse2 + MK_P / K10b + MK_PP / K9b)
- function_7(k7, MKK_PP, MK, K7, MK_P, K8) = k7 * MKK_PP * MK / K7 / (1 + MK / K7 + MK_P / K8)
- function_9(MK_PP, MKK_PP, MKK_P, MK_P, MKK, MK, P2, K9b, K5b, K6b, Kse2, K10b, k9b) = k9b * P2 * MK_PP / K9b / (1 + MKK_PP / K5b + MKK_P / K6b + MKK / Kse2 + MK / Kse2 + MK_P / K10b + MK_PP / K9b)
- function_8(k7, MKK_PP, MK_P, K8, MK, K7) = k7 * MKK_PP * MK_P / K8 / (1 + MK / K7 + MK_P / K8)

Parameters
parameter_1 (K1) = 30; parameter_2 (K2a) = 30; parameter_3 (K3) = 30; parameter_4 (K4) = 30; parameter_5 (K5a) = 30; parameter_6 (K6a) = 30; parameter_7 (K7) = 30; parameter_8 (K8) = 30; parameter_9 (K9b) = 30; parameter_10 (K10b) = 30; parameter_11 (Kse1) = 30; parameter_12 (Kse2) = 30
parameter_13 (K5b) = 30; parameter_14 (K6b) = 30